Organism: Homo sapiens

Receptors in cell-cell communication lists:
CX3CR1 (CX3C chemokine receptor 1): listed by OmniPath ligrecextra; PMID 9931005, 14607932, 11432858, 9390561

Ligand: H3BSR6